A lipid-related gene of Arabidopsis thaliana (LIPID MAPS Proteome Database).

Function: May negatively regulate brassinosteroid signaling.
Subcellular Location: Cell membrane {ECO:0000250}.
Subunit: A C-terminus-derived peptide binds BRI1 in vitro.
GO function: kinase inhibitor activity (IMP)
GO process: brassinosteroid mediated signaling pathway (IEA); lipid metabolic process (IEA); negative regulation of phosphorylation (IMP); response to brassinosteroid (IMP)
GO component: plasma membrane (IEA)

Together, these records describe AT5G26230, membrane-associated kinase regulator (Arabidopsis thaliana).